MNXR194684: reaction in the MetaNetX namespace

Reaction: 4 reduced [NADPH--hemoprotein reductase] (MNXM1090405) + ophiobolin F (MNXM65588) + 4 O2 (MNXM735438) = 4 oxidized [NADPH--hemoprotein reductase] (MNXM1090406) + ophiobolin C (MNXM1128779) + 6 H2O (WATER)
Not balanced or not checked.

The same reaction in each source database:
- Rhea 66896: ophiobolin F + 4 reduced [NADPH--hemoprotein reductase] + 4 O2 = ophiobolin C + 4 oxidized [NADPH--hemoprotein reductase] + 6 H2O + 4 H(+)
